Organism: Methanococcus vannielii (strain ATCC 35089 / DSM 1224 / JCM 13029 / OCM 148 / SB)

Member: Probable L-tyrosine/L-aspartate decarboxylase, gene mfnA (Mevan_1136), UniProt A6URB4, EC 4.1.1.11, 4.1.1.25
  L-tyrosine + H(+) = tyramine + CO2 [RHEA:14345]
  L-aspartate + H(+) = beta-alanine + CO2 [RHEA:19497]
  Cofactors: pyridoxal 5'-phosphate
  Function: Catalyzes the decarboxylation of L-tyrosine to produce tyramine for methanofuran biosynthesis. Can also catalyze the decarboxylation of L-aspartate to produce beta-alanine for coenzyme A (CoA) biosynthesis.
  Evidence for the pathway: by sequence model
Member: (5-formylfuran-3-yl)methyl phosphate synthase, gene mfnB (Mevan_1586), UniProt A6USK6, EC 4.2.3.153
  2 D-glyceraldehyde 3-phosphate = 4-(hydroxymethyl)-2-furancarboxaldehyde phosphate + phosphate + 2 H2O [RHEA:43536]
  Evidence for the pathway: by sequence model

Pathway: methanofuran biosynthesis (cofactor biosynthesis) in Methanococcus vannielii (strain ATCC 35089 / DSM 1224 / JCM 13029 / OCM 148 / SB).
